Organism: Mycolicibacterium smegmatis (strain ATCC 700084 / mc(2)155) (Mycobacterium smegmatis)

Sub-pathway: L-leucine from 3-methyl-2-oxobutanoate
Step 2 of 4: 3-isopropylmalate dehydratase large subunit, gene leuC (MSMEG_6854), UniProt Q938C9, EC 4.2.1.33
  (2R,3S)-3-isopropylmalate = (2S)-2-isopropylmalate [RHEA:32287]
  Cofactors: [4Fe-4S] cluster
  Function: Catalyzes the isomerization between 2-isopropylmalate and 3-isopropylmalate, via the formation of 2-isopropylmaleate.
  Evidence for the pathway: by sequence model
Step 2 of 4: 3-isopropylmalate dehydratase small subunit, gene leuD (MSMEG_6853), UniProt Q938C8, EC 4.2.1.33
  (2R,3S)-3-isopropylmalate = (2S)-2-isopropylmalate [RHEA:32287]
  Function: Catalyzes the isomerization between 2-isopropylmalate and 3-isopropylmalate, via the formation of 2-isopropylmaleate.
Step 4 of 4: Branched-chain-amino-acid aminotransferase, gene ilvE (MSMEG_4276), UniProt A0R066, EC 2.6.1.42
  L-isoleucine + 2-oxoglutarate = (S)-3-methyl-2-oxopentanoate + L-glutamate [RHEA:24801]
  L-valine + 2-oxoglutarate = 3-methyl-2-oxobutanoate + L-glutamate [RHEA:24813]
  L-leucine + 2-oxoglutarate = 4-methyl-2-oxopentanoate + L-glutamate [RHEA:18321]
  Cofactors: pyridoxal 5'-phosphate
  Regulation: Inhibited by ammonium sulfate at millimolar concentrations and by O-benzylhydroxylamine (Obe).

Pathway: L-leucine biosynthesis (amino-acid biosynthesis) in Mycolicibacterium smegmatis (strain ATCC 700084 / mc(2)155) (Mycobacterium smegmatis).
